MNXR149366: reaction in the MetaNetX namespace

Reaction: Polyneuridine aldehyde (MNXM1371565) + [Oxidized NADPH---hemoprotein reductase] (MNXM729103) + 2 H2O (WATER) = [Reduced NADPH---hemoprotein reductase] (MNXM728239) + Geissoschizine (MNXM733706) + O2 (MNXM735438)
Not balanced or not checked.
EC numbers: 1.14.14.-

The same reaction in each source database:
- KEGG R05829: Geissoschizine + [Reduced NADPH---hemoprotein reductase] + Oxygen <=> Polyneuridine aldehyde + [Oxidized NADPH---hemoprotein reductase] + 2 H2O
